CACNA1A-GNB1-GNG2 complex
Homo sapiens, CORUM

The direct interaction of the G proteins(beta, gamma) with the Ca-channel alpha 1 subunit is responsible for the channel inhibition by G protein-coupled receptors.

Functions: calcium ion transmembrane transport
Cell line: human erythrocyte membranes
Purification: far western blotting
Reference: PMID 9238069

Subunits (3):
- CACNA1A (calcium voltage-gated channel subunit alpha1 A): Voltage-dependent P/Q-type calcium channel subunit alpha-1A
- GNB1 (G protein subunit beta 1): Guanine nucleotide-binding protein G(I)/G(S)/G(T) subunit beta-1
- GNG2 (G protein subunit gamma 2): Guanine nucleotide-binding protein G(I)/G(S)/G(O) subunit gamma-2
